BRMS1L (BRMS1 like transcriptional repressor)
Homo sapiens, CollecTRI2

Regulator class: candidate transcription cofactor
Content: signed links from curated resources and from text mining of abstracts (ExTRI2); counts in brackets are statements of an increase or a decrease

Activated targets (2):
- CDH1 (cadherin 1): ExTRI2; PMID 29760585
- FSHB (follicle stimulating hormone subunit beta): ExTRI2 (2 up, 0 down); PMID 23211523

Repressed targets (3):
- FZD10 (frizzled class receptor 10): ExTRI2 (1 up, 2 down); PMID 25406648, 32021462
- ITGA7 (integrin subunit alpha 7): ExTRI2; PMID 32021462
- CDH2 (cadherin 2): ExTRI2; PMID 29760585
